Text mining of the figure suggests these Homo sapiens genes: PTEN, PI3, LYN

Caption: PI3K-AKT signaling pathway in microglia. PI3K is comprised of a p85 regulatory subunit that directs its location and a p110 catalytic subunit that phosphorylates phospholipids to mediate downstream signaling. In response to activation signals, PI3K is recruited to phosphotyrosine-containing motifs in cell surface receptors via the SH2 domain in p85, whereupon it acts on the membrane phospholipid, PI(4,5)P2, generating the second messenger PI(3,4,5)P3. PI(3,4,5)P3 recruits protein kinase B (AKT) to the membrane resulting in its activation, where it can phosphorylate numerous downstream substrates, leading to changes in gene transcription and biological responses. Upon receiving an inhibitory signal, the lipid phosphatase SHIP-1 is recruited to the membrane, where it converts PI(3,4,5)P3 into phosphatidylinositol 3,4 bisphosphate (PI(3,4)P2) to downmodulate signaling. PTEN is a direct antagonist of PI3K, converting PI(3,4,5)P3 to PI(4,5)P2. SFK Src family tyrosine kinase; Lyn Lck/yes-related novel tyrosine kinase; PH Pleckstrin homology domain
Paper: Dysregulated phosphoinositide 3-kinase signaling in microglia: shaping chronic neuroinflammation. Erskine Chu, et al. J Neuroinflammation. 2021;18:276. PMC8627624, F1
Pathway figure: Dysregulated phosphoinositide 3-kinase signaling in microglia: shaping chronic neuroinflammation
